MNXR110428: dTDP-D-olivose:compound-100-1 O-beta-D-olivosyltransferase

Reaction: dTDP + 3 H(+) + Urdamycin B = dTDP-D-olivose + 100-1
Mass and charge balanced.
Compounds:
- dTDP (MNXM152; chebi:58369), C10H13N2O11P2, charge -3, SMILES CC1=CN([C@H]2C[C@H](O)[C@@H](COP(=O)([O-])OP(=O)([O-])[O-])O2)C(=O)NC1=O
- H(+) (MNXM1; mnx:PROTON), H, charge 1, SMILES [H+]
- Urdamycin B (MNXM9216; chebi:32280), C37H44O13, charge 0, SMILES C[C@@H]1O[C@@H](O[C@@H]2C[C@H](C3=CC=C4C(=O)C5=C(C=CC6=C5C(=O)C[C@](C)(O)C6)C(=O)C4=C3O)O[C@H](C)[C@H]2O)CC[C@@H]1O[C@H]1C[C@@H](O)[C@H](O)[C@@H](C)O1
- dTDP-D-olivose (MNXM2670; chebi:29729), C16H26N2O14P2, charge 0, SMILES CC1=CN([C@H]2C[C@H](O)[C@@H](COP(=O)(O)OP(=O)(O)O[C@@H]3C[C@@H](O)[C@H](O)[C@@H](C)O3)O2)C(=O)NC1=O
- 100-1 (MNXM6047; chebi:31048), C31H34O10, charge 0, SMILES C[C@@H]1O[C@@H](O[C@@H]2C[C@H](C3=CC=C4C(=O)C5=C(C=CC6=C5C(=O)C[C@](C)(O)C6)C(=O)C4=C3O)O[C@H](C)[C@H]2O)CC[C@@H]1O
EC numbers: 2.4.1.-

The same reaction in each source database:
- KEGG R06660 (dTDP-D-olivose:compound-100-1 O-beta-D-olivosyltransferase): 100-1 + dTDP-D-olivose <=> Urdamycin B + dTDP
- ModelSEED rxn14030 (dTDP-D-olivose:compound-100-1 O-beta-D-olivosyltransferase; R06660): dTDP-D-olivose + 100-1 = dTDP + Urdamycin B
